A compound

[Properties]
* Formula: C5H6O4
* Exact mass: 130.0266
* Mol weight: 130.10

[Reactions]
* Acetyl-CoA + this compound <=> Acetate + Glutaconyl-1-CoA (R03884, EC 2.8.3.12)

[Classification]
* Lipids > FA  Fatty acyls > FA01 Fatty Acids and Conjugates > FA0117 Dicarboxylic acids

This compound is (E)-Glutaconate.
KEGG compound C02214
Also called: trans-Glutaconate; trans-Glutaconic acid; Glutaconic acid; (E)-Glutaconic acid; (2E)-Pent-2-enedioic acid

[Cross-references]
* CAS: 628-48-8
* PubChem: 5281
* ChEBI: 15670 36460
* LIPIDMAPS: LMFA01170109
* PDB-CCD: G9A[PDBj]
* J-GLOBAL: J7.761E
